CEP68
Organism: Homo sapiens
Identifier: Q76N32
Protein name: Centrosomal protein of 68 kDa

Regulation collected from pathway and interaction resources:
BTRC+CUL1+SKP1 complex inhibits CEP68 [SIGNOR; PMID 25503564]
NEK2 (Serine/threonine-protein kinase Nek2) inhibits CEP68 [SIGNOR; PMID 25704143]
PLK1 (Serine/threonine-protein kinase PLK1) inhibits CEP68 [PhosphoSite, REACH, RLIMS-P, SIGNOR, Sparser; PMID 25503564]
AR (Androgen receptor) regulates transcription of CEP68 [HTRIdb; PMID 20610535]
FOXP3 (Forkhead box protein P3) regulates transcription of CEP68 [HTRIdb; PMID 20554955]
Phosphorylation at Ser332 by PLK1 [PhosphoSite, REACH, RLIMS-P, SIGNOR, Sparser; PMID 25503564]

Intercellular roles and location: intracellular